UMP biosynthesis via salvage pathway in Saccharolobus islandicus (strain Y.N.15.51 / Yellowstone #2) (Sulfolobus islandicus)

Class: Pyrimidine metabolism

Sub-pathway: UMP from uracil
Step 1 of 1: Uracil phosphoribosyltransferase, gene upp (YN1551_0939), UniProt C3NFT0, EC 2.4.2.9
  UMP + diphosphate = 5-phospho-alpha-D-ribose 1-diphosphate + uracil [RHEA:13017]
  Cofactors: Mg(2+)
  Regulation: Allosterically activated by GTP.
  Function: Catalyzes the conversion of uracil and 5-phospho-alpha-D-ribose 1-diphosphate (PRPP) to UMP and diphosphate.
  Evidence for the pathway: by sequence model
